Protoporphyrin-IX biosynthesis in Staphylococcus aureus (strain Newman)

Class: Porphyrin-containing compound metabolism

Sub-pathway: 5-aminolevulinate from L-glutamyl-tRNA(Glu)
Step 1 of 2: Glutamyl-tRNA reductase, gene hemA (NWMN_1566), UniProt A6QHK6, EC 1.2.1.70
  (S)-4-amino-5-oxopentanoate + tRNA(Glu) + NADP(+) = L-glutamyl-tRNA(Glu) + NADPH + H(+) [RHEA:12344]
  Evidence for the pathway: by sequence model
Step 2 of 2: Glutamate-1-semialdehyde 2,1-aminomutase 1, gene hemL1 (NWMN_1561), UniProt A6QHK1, EC 5.4.3.8
  (S)-4-amino-5-oxopentanoate = 5-aminolevulinate [RHEA:14265]
  Cofactors: pyridoxal 5'-phosphate
  Location: Cytoplasm
  Evidence for the pathway: by sequence model
Step 2 of 2: Glutamate-1-semialdehyde 2,1-aminomutase 2, gene hemL2 (NWMN_1756), UniProt A6QI46, EC 5.4.3.8
  (S)-4-amino-5-oxopentanoate = 5-aminolevulinate [RHEA:14265]
  Cofactors: pyridoxal 5'-phosphate
  Location: Cytoplasm
  Evidence for the pathway: by sequence model

Sub-pathway: coproporphyrinogen-III from 5-aminolevulinate
Step 2 of 4: Porphobilinogen deaminase, gene hemC (NWMN_1564), UniProt A6QHK4, EC 2.5.1.61
  4 porphobilinogen + H2O = hydroxymethylbilane + 4 NH4(+) [RHEA:13185]
  Cofactors: dipyrromethane
  Evidence for the pathway: by sequence model
Step 4 of 4: Uroporphyrinogen decarboxylase, gene hemE (NWMN_1725), UniProt A6QI15, EC 4.1.1.37
  uroporphyrinogen III + 4 H(+) = coproporphyrinogen III + 4 CO2 [RHEA:19865]
  Location: Cytoplasm
  Evidence for the pathway: by sequence model
